C1b-C1y:*-N1y:C1c+S1a-C1y+S2x; C1c-C1z:*-S2x:C1a+C1a+C1c-C1a+C1a+C1y; N1b-N1y:*-C1y:C1c+C5a-C1y+C5x; S1a-S2x:*-C1z:C1b-C1y
KEGG reaction class RC01229 (atom-type changes at the reaction centre, the different atoms and the matched atoms)

Substrate-product pairs
* delta-(L-2-Aminoadipyl)-L-cysteinyl-D-valine / Isopenicillin N

Reactions
* delta-(L-2-Aminoadipyl)-L-cysteinyl-D-valine + Oxygen <=> Isopenicillin N + 2 H2O (R04872)

Pathways
* Penicillin and cephalosporin biosynthesis (rn00311)
* Metabolic pathways (rn01100)
* Biosynthesis of secondary metabolites (rn01110)

Orthologs
* isopenicillin-N synthase [EC:1.21.3.1] (K04126)
